Chorismate biosynthesis in Streptococcus suis (strain 98HAH33)

Class: Metabolic intermediate biosynthesis

Sub-pathway: chorismate from D-erythrose 4-phosphate and phosphoenolpyruvate
Step 2 of 7: 3-dehydroquinate synthase, gene aroB (SSU98_1267), UniProt A4W236, EC 4.2.3.4
  7-phospho-2-dehydro-3-deoxy-D-arabino-heptonate = 3-dehydroquinate + phosphate [RHEA:21968]
  Cofactors: Co(2+), Zn(2+), NAD(+)
  Location: Cytoplasm
  Evidence for the pathway: by sequence model
Step 3 of 7: 3-dehydroquinate dehydratase, gene aroD (SSU98_1278), UniProt A4W247, EC 4.2.1.10
  3-dehydroquinate = 3-dehydroshikimate + H2O [RHEA:21096]
  Function: Involved in the third step of the chorismate pathway, which leads to the biosynthesis of aromatic amino acids. Catalyzes the cis-dehydration of 3-dehydroquinate (DHQ) and introduces the first double bond of the aromatic ring to yield 3-dehydroshikimate.
  Evidence for the pathway: by sequence model
Step 4 of 7: Shikimate dehydrogenase (NADP(+)), gene aroE (SSU98_1266), UniProt A4W235, EC 1.1.1.25
  shikimate + NADP(+) = 3-dehydroshikimate + NADPH + H(+) [RHEA:17737]
  Evidence for the pathway: by sequence model
Step 5 of 7: Shikimate kinase, gene aroK (SSU98_0601), UniProt A4W070, EC 2.7.1.71
  shikimate + ATP = 3-phosphoshikimate + ADP + H(+) [RHEA:13121]
  Cofactors: Mg(2+)
  Location: Cytoplasm
  Evidence for the pathway: by sequence model
Step 6 of 7: 3-phosphoshikimate 1-carboxyvinyltransferase, gene aroA (SSU98_0600), UniProt A4W069, EC 2.5.1.19
  3-phosphoshikimate + phosphoenolpyruvate => 5-O-(1-carboxyvinyl)-3-phosphoshikimate + phosphate [RHEA:21256]
  Location: Cytoplasm
  Evidence for the pathway: by sequence model
Step 7 of 7: Chorismate synthase, gene aroC (SSU98_1277), UniProt A4W246, EC 4.2.3.5
  5-O-(1-carboxyvinyl)-3-phosphoshikimate = chorismate + phosphate [RHEA:21020]
  Cofactors: FMNH2
  Evidence for the pathway: by sequence model
